Organism: Homo sapiens
Source: OmniPath curated transcription factor targets

Targets, with the resources that list them (1):
- SPRR2A (small proline rich protein 2A): CollecTRI, DoRothEA, ExTRI, GOA, RegNetwork, TRED, TRRUST; PMID 12624109, 8816448

Transcription factor: POU2F3 (POU class 2 homeobox 3)
